Organism: Aspergillus fischeri (strain ATCC 1020 / DSM 3700 / CBS 544.65 / FGSC A1164 / JCM 1740 / NRRL 181 / WB 181) (Neosartorya fischeri)

Member: Probable arabinan endo-1,5-alpha-L-arabinosidase A, gene abnA, UniProt A1D5W1, EC 3.2.1.99
  Endohydrolysis of (1->5)-alpha-arabinofuranosidic linkages in (1->5)-arabinans.
  Location: Secreted
  Function: Endo-1,5-alpha-L-arabinanase involved in degradation of pectin. Its preferred substrate is linear 1,5-alpha-L-arabinan (By similarity).
Member: Probable arabinan endo-1,5-alpha-L-arabinosidase B, gene abnB, UniProt A1DHW8, EC 3.2.1.99
  Endohydrolysis of (1->5)-alpha-arabinofuranosidic linkages in (1->5)-arabinans.
  Location: Secreted
  Function: Endo-1,5-alpha-L-arabinanase involved in degradation of pectin. Its preferred substrate is linear 1,5-alpha-L-arabinan (By similarity).
Member: Probable arabinan endo-1,5-alpha-L-arabinosidase C, gene abnC, UniProt A1DKY5, EC 3.2.1.99
  Endohydrolysis of (1->5)-alpha-arabinofuranosidic linkages in (1->5)-arabinans.
  Location: Secreted

Pathway: L-arabinan degradation (glycan metabolism) in Aspergillus fischeri (strain ATCC 1020 / DSM 3700 / CBS 544.65 / FGSC A1164 / JCM 1740 / NRRL 181 / WB 181) (Neosartorya fischeri).
